Pathway figure: Possible cellular responses and transcriptional regulation initiated by activation of opioid receptor signaling
Paper: Nuclear Factor κB Signaling in Opioid Functions and Receptor Gene Expression. Yulong L. Chen, et al. J Neuroimmune Pharmacol. ;1(3):270-279. PMC3446243, F1

Caption: Possible cellular responses and transcriptional regulation initiated by activation of opioid receptor signaling. Arrows indicate activation of the signaling pathway; the “⊣” signs indicate inhibition of the signaling pathway. AC, adenylyl cyclase; Akt, also called protein kinase B (PKB); cAMP, cyclic AMP; PI3K, phosphatidylinositol 3-kinase; PKC, protein kinase C; PLC, phospholipase C.
